Regulon: Cobalamin regulon
Species: Vibrio splendidus LGP32
Database: RegPrecise 3
Biological process: Cobalamin biosynthesis
Effector: Adenosylcobalamin
Regulator family: RF00174
Regulog: Cobalamin - Vibrionales
Regulator type: RNA regulatory element
Size: 14 genes in 2 operons
Method: comparative genomics reconstruction; positions are relative to the first gene's start codon

Regulated operons:
- cbiD-cbiC-cbiET-cbiL-cbiG-cbiK-cbiH-cbiF-cbiB-cobD-cbiA. Element: GGGAATCAGGTGTAA... at -223 (score 83). Genes: cbiD (VS_2661): Cobalt-precorrin-6 synthase, anaerobic; cbiC (VS_2662): Cobalt-precorrin-8x methylmutase (EC 5.4.1.2); cbiET (VS_2663): Cobalt-precorrin-6y C5-methyltransferase (EC 2.1.1.-) / Cobalt-precorrin-6y C15-methyltransferase [decarboxylating] (EC 2.1.1.-); cbiL (VS_2664): Cobalt-precorrin-2 C20-methyltransferase (EC 2.1.1.130); cbiG (VS_2665): Cobalamin biosynthesis protein CbiG; cbiK (VS_2666): Sirohydrochlorin cobaltochelatase CbiK (EC 4.99.1.3); cbiH (VS_2667): Cobalt-precorrin-3b C17-methyltransferase; cbiF (VS_2668): Cobalt-precorrin-4 C11-methyltransferase (EC 2.1.1.133); cbiB (VS_2669): Adenosylcobinamide-phosphate synthase; cobD (VS_2670): L-threonine 3-O-phosphate decarboxylase (EC 4.1.1.81); cbiA (VS_2671): Cobyrinic acid A,C-diamide synthase.
- btuB-COG2102-COG0796. Element: ATACTATTTCCGGCA... at -244 (score 100.5). Genes: btuB (VS_2998): Outer membrane vitamin B12 receptor BtuB; COG2102 (VS_2997): Hypothetical amidotransferase related to B12 salvage; COG0796 (VS_2996): putative glutamate racemase (EC 5.1.1.3).
